Pathway figure: Pyroptosis signaling pathways
Paper: Mechanism of RCD and the Role of Different Death Signaling Pathways in Cancer. Jianming Zhou, et al. Biomedicines. 2025 Aug;13(8). PMC12383337, F5
Candidate Homo sapiens genes, from OCR of the figure and alias matching: GSDMD, NEK7, NLRP3

Caption: Schematic representation of the pyroptosis signaling pathways. The diagram illustrates the activation of pyroptosis by inflammation, leading to the processing of pro-IL-1β/18 into mature IL-1β/18 by caspase-1. This process involves the formation of the NLRP3 inflammasome, which is activated by ASC, caspase-1, and NEK7 oligomerization. The activation of gasdermin D (GSDMD) by caspase-1 results in the formation of GSDMD pores in the cell membrane, leading to the release of intracellular contents and the influx of potassium ions (K+) through K+ channels. Additionally, the diagram shows the role of mitochondria and reactive oxygen species (ROS) in this process, as well as the activation of NF-κB, which is involved in the regulation of inflammatory responses
